Target: TOR1AIP1
Organism: Homo sapiens
Identifier: Q5JTV8
Protein name: Torsin-1A-interacting protein 1

Regulation collected from pathway and interaction resources:
1. ATM (Serine-protein kinase ATM) acts on TOR1AIP1 [SPIKE; PMID 17525332]
2. CDK2 (Cyclin-dependent kinase 2) acts on TOR1AIP1 [HPRD, PhosphoSite, iPTMnet, phosphoELM; PMID 25461922]
3. Signalling regulators without a cited paper, each activates TOR1AIP1: CCK, MAVS, PPIP5K1, RIPK2, TICAM1 [KEGG]
4. Signalling regulators without a cited paper, each inhibits TOR1AIP1: OTUD5 [KEGG]
5. TP53 (Cellular tumor antigen p53) induces transcription of TOR1AIP1 [HTRI, HTRIdb, DoRothEA confidence D; PMID 16980608]
6. Phosphorylation at Ser143 by CDK2 [HPRD, PhosphoSite, phosphoELM]
7. Binding partners, no direction known: LMNA [HINT, HPRD, Lit-BM-17; PMID 16248985, 24623722, 8324822, 22412018]

Intercellular roles and location: intracellular, transmembrane